Monoterpenoid biosynthesis (SABIO-RK pathway)
Class: Metabolism of Terpenoids and Polyketides

1. NADP+ + (-)-Menthol <-> H+ + NADPH + (-)-Menthone
   With NAD(+) or NADP(+) as acceptor (EC 1.1.1): Arabidopsis thaliana SAG13 (Q9ZW18); Cochlearia officinalis TR (A7DY56)
2. NAD+ + (+)-Borneol <-> NADH + H+ + (+)-Camphor
3. S-Adenosyl-L-methionine + Loganate <-> S-Adenosyl-L-homocysteine + Loganin
   loganate O-methyltransferase (EC 2.1.1.50): Catharanthus roseus LAMT (B2KPR3)
4. S-Adenosyl-L-methionine + Secologanate <-> S-Adenosyl-L-homocysteine + Secologanin
5. Iridodial <-> Iridotrial
6. (+)-Bornyl-diphosphate <-> Geranyl diphosphate
   bornyl diphosphate synthase (EC 5.5.1.8): Salvia officinalis O81192
   cofactors: Mg2+
7. NADP+ + (+)-Neomenthol <-> H+ + NADPH + (-)-Menthone
   With NAD(+) or NADP(+) as acceptor (EC 1.1.1): Arabidopsis thaliana At2g29150 (Q9ZW03); Cochlearia officinalis TR (A7DY56)
8. NAD+ + 6-endo-Hydroxycineole <-> NADH + H+ + 6-Oxocineole
9. H+ + NADPH + O2 + 7-Deoxyloganate <-> H2O + NADP+ + Loganate
   7-deoxyloganate 7-hydroxylase (EC 1.14.14.85): Catharanthus roseus 7DLH (U5NE19)
10. Isopiperitenone <-> (+)-cis-Isopulegone
11. NADP+ + (4R)-Ipsdienol <-> H+ + NADPH + Ipsdienone
   ipsdienol dehydrogenase (EC 1.1.1.386): Ips pini IDOLDH (G5DGA8)
12. H+ + NADPH + O2 + Loganin <-> 2 H2O + NADP+ + Secologanin
13. Iridotrial <-> Deoxyloganin
14. H2O + Geranyl diphosphate <-> Diphosphate + Geraniol
   geranyl diphosphate diphosphatase (EC 3.1.7.11): Ocimum basilicum GES (Q6USK1)
   cofactors: Mn2+
15. H2O + Geranyl diphosphate <-> Diphosphate + (-)-endo-Fenchol
16. H2O + Geranyl diphosphate <-> Diphosphate + Sabinene hydrate
17. Geranyl diphosphate <-> Diphosphate + (-)-Limonene
   (4S)-limonene synthase (EC 4.2.3.16): Mentha spicata Q40322
   cofactors: Mg2+
18. Geranyl diphosphate <-> Diphosphate + (-)-alpha-Pinene
19. Geranyl diphosphate <-> Diphosphate + (-)-beta-Pinene
20. Geranyl diphosphate <-> Diphosphate + (+)-Limonene
   (R)-limonene synthase (EC 4.2.3.20): Citrus sinensis A0A1C9J6A7
   inhibitors (-): 2-Fluorogeranyl diphosphate; 2-Fluoroneryl diphosphate
   cofactors: Mg2+; Mn2+
21. Geranyl diphosphate <-> Diphosphate + Myrcene
22. Geranyl diphosphate <-> Comphene
23. Geranyl diphosphate <-> (-)-alpha-Terpineol
24. Geranyl diphosphate <-> Diphosphate + (+)-3-Carene
   (+)-car-3-ene synthase (EC 4.2.3.107): Picea sitchensis TPS-3car1 (F1CKI6), TPS-3car2 (F1CKI8)
25. H2O + Geranyl diphosphate <-> Diphosphate + (+)-Linalool
   (3S,6E)-nerolidol synthase (EC 4.2.3.48): Fragaria ananassa P0CV94
   S-linalool synthase (EC 4.2.3.25): Zea mays TPS2 (Q29VN2)
26. H2O + Geranyl diphosphate <-> Diphosphate + (-)-Linalool
   R-linalool synthase (EC 4.2.3.26): Artemisia annua QH1 (Q9SPN0)
   cofactors: Mg2+
27. H+ + NADPH + O2 + 6-Oxocineole <-> H2O + NADP+ + 1,6,6-Trimethyl-2,7-dioxabicyclo[3.2.2]nonan-3-one
28. H+ + NADPH + O2 + Loganate <-> 2 H2O + NADP+ + Secologanate
29. Loganate <-> 10-Deoxygeniposidic acid
30. (+)-cis-Isopulegone <-> Pulegone
31. H+ + NADPH + O2 + Deoxyloganin <-> H2O + NADP+ + Loganin
32. H+ + NADPH + O2 + (-)-Limonene <-> H2O + NADP+ + (-)-trans-Isopiperitenol
33. H+ + NADPH + O2 + (-)-Limonene <-> H2O + NADP+ + (-)-trans-Carveol
34. H+ + NADPH + O2 + (-)-Limonene <-> H2O + NADP+ + Perillyl alcohol
35. H+ + NADPH + O2 + (+)-Limonene <-> H2O + NADP+ + (+)-trans-Carveol
36. (-)-alpha-Terpineol <-> 1,8-Cineole
37. 10-Deoxygeniposidic acid <-> Geniposidic acid
38. Pulegone <-> (-)-Menthone
39. Pulegone <-> (+)-Isomenthone
40. NAD+ + (-)-trans-Isopiperitenol <-> NADH + H+ + (-)-Isopiperitenone
41. NADP+ + (-)-trans-Carveol <-> H+ + NADPH + (-)-Carvone
   With NAD(+) or NADP(+) as acceptor (EC 1.1.1): Arabidopsis thaliana At2g29150 (Q9ZW03), SAG13 (Q9ZW18); Cochlearia officinalis TR (A7DY56)
42. NAD+ + (+)-trans-Carveol <-> NADH + H+ + (+)-(S)-Carvone
43. Geniposidic acid <-> Asperuloside